Carbamates
Homo sapiens, Comparative Toxicogenomics Database, MeSH D002219

Carbamates analog results in increased expression of protein:
- CXCL8, IFNG, IL12A, IL12B, IL1B, IL6, TNF (PMID 19111005)
- IL10 (PMID 19376255)

Carbamates results in increased secretion of protein:
- CXCL8, IFNG, IL10, IL1B, IL6, TNF (PMID 19455394)

Carbamates analog results in increased phosphorylation of protein:
- ATM, H2AX (PMID 19111005)

Carbamates results in decreased activity of protein:
- ACHE (PMID 22989775)

Carbamates results in increased activity of protein:
- CASP3 (PMID 19455394)

Carbamates analog results in decreased activity of protein:
- GSR (PMID 19111005)

Interactions in context:
- Carbamates analog promotes the reaction [ATM protein results in increased phosphorylation of and results in increased activity of TP53 protein] (PMID 19376255)
- Carbamates analog results in increased phosphorylation of and results in increased activity of ATM protein (PMID 19376255)
- Carbamates analog results in increased phosphorylation of and results in increased activity of H2AX protein (PMID 19376255)
- Carbamates analog results in increased carbamoylation of and results in decreased activity of LIPA protein (PMID 20557099)
- Carbamates analog results in increased phosphorylation of and results in increased activity of TP53 protein (PMID 19376255)
